Organism: Homo sapiens
Source: PhosphoSitePlus regulatory sites

Modified sites with a known effect (14):
- K152 sumoylation: NFFYQQVkSDYMLEI | domain FERM_M | function: activity, induced; phosphorylation | note: FAK K152 sumoylation is associated with increased FAK Y397 phosphorylation;  NFkB activation, ICAM-1, TNF-alpha, and p53 expression  endothelial cell activation, inflammation and senescence | PMID 34619327
- Y194 phosphorylation: ALEKKSNyEVLEKDV | domain FERM_M | function: protein conformation; phosphorylation; enzymatic activity, induced | process: cell motility, altered; cell growth, altered | PMID 20802513
- Y397 phosphorylation: SVSETDDyAEIIDEE | function: activity, induced; protein degradation; molecular association, regulation; intracellular localization; enzymatic activity, induced; phosphorylation | process: carcinogenesis, induced; apoptosis, altered; cell motility, induced; cell adhesion, induced; cell motility, inhibited; signaling pathway regulation; cell adhesion, inhibited; cell differentiation, altered; cell growth, induced; cell motility, altered; cell growth, altered; cell differentiation, inhibited; endocytosis, altered; carcinogenesis, inhibited; transcription, induced; transcription, altered; DNA repair, induced; cell differentiation, induced; apoptosis, inhibited; cell adhesion, altered; cytoskeletal reorganization | protein binding: RASA1 (induced); Src (induced); SRC-1 (induced); PIK3R2 (disrupted); Src (disrupted); Vimentin (induced); FAK (induced); PIK3R1 (induced) | note: Induces vasculogenic mimicry; FAK/STAT3 signaling;  induces STAT3 phosphorylation; in vitro and in vivo | PMID 10821872; 11035755; 11331870; 11839732; 11857088; 12084011; 12408869; 12639965; 12659633; 15077193; 15371459; 15561106; 15707572; 15944157; 16652148; 17096371; 18032789; 18437915; 18676832; 19423701; 20129247; 20160475; 20180147; 20802513; 21768358; 21876001; 23264741; 24858039; 26068982; 26530902; 26710849; 28692661; 28759036; 32049010; 32205868; 32525992; 32612176; 32615086; 33532186; 33674746; 33715263; 33761359; 33952697; 33981002; 33999101; 34052254; 34226698; 34240802; 34335982; 34383763; 34619327; 34858503; 35124008; 35125823; 35131384; 35201437; 35257717; 35307378; 35471457; 35594862; 35773413; 35850179; 35962191; 36409196; 36797281; 36804546; 37083591; 37185776; 37443754; 37778413; 37819945; 37851572; 38159847; 38233791; 38315147; 8824286
- Y407 phosphorylation: IIDEEDTyTMPSTRD | function: enzymatic activity, induced | process: cell motility, altered; cytoskeletal reorganization; cell adhesion, altered | PMID 15561106; 15735019; 16760434
- T474 phosphorylation: KFLQEALtMRQFDHP | domain PK_Tyr_Ser-Thr | function: enzymatic activity, inhibited; protein conformation | note: T474 phosphorylation recruits SHP-2 to decrease FAK activity,  FERM-mediated autoinhibition | PMID 27790061
- Y576 phosphorylation: RYMEDSTyYKASKGK | domain PK_Tyr_Ser-Thr | function: activity, induced; intracellular localization; phosphorylation; enzymatic activity, induced | process: carcinogenesis, induced; cell motility, induced; transcription, induced; transcription, altered; cell differentiation, altered; cell growth, induced; cytoskeletal reorganization; cell adhesion, altered | PMID 12482769; 15561106; 15707572; 15735019; 17088251; 18437915; 23716717; 35999654; 37185776
- Y577 phosphorylation: YMEDSTYyKASKGKL | domain PK_Tyr_Ser-Thr | function: enzymatic activity, induced; phosphorylation | process: carcinogenesis, induced; cell motility, induced; transcription, induced; transcription, altered; cell differentiation, altered; cell growth, induced; cell adhesion, altered; cytoskeletal reorganization | PMID 15735019; 17088251; 18437915; 23716717; 35999654; 37185776
- S695 phosphorylation: EERMRMEsRRQATVS | function: phosphorylation; enzymatic activity, induced | process: cell motility, induced; cell adhesion, inhibited | note: induces phosphorylation at T700 | PMID 23264741
- T700 phosphorylation: MESRRQAtVSWDSGG | function: phosphorylation; enzymatic activity, induced | process: cell motility, induced; cell adhesion, inhibited | note: induces phosphorylation at S695 | PMID 23264741
- S732 phosphorylation: SSEGFYPsPQHMVQT | process: cell motility, altered; cell adhesion, altered | note: triggers the formation of the ventral focal adhesions | PMID 16760434
- S843 phosphorylation: DVRLSRGsIDREDGS | process: cytoskeletal reorganization | note: represses phosphorylation of Y397 in integrin-stimulated cells | PMID 17096371
- Y861 phosphorylation: PIGNQHIyQPVGKPD | function: activity, induced; molecular association, regulation; intracellular localization; activity, inhibited; enzymatic activity, induced; phosphorylation | process: carcinogenesis, induced; apoptosis, altered; cell growth, induced; cell motility, induced; cytoskeletal reorganization; cell adhesion, altered; cell growth, altered | protein binding: P130Cas (induced); ITGB5 (induced) | PMID 11839732; 11927607; 12084011; 15123632; 15735019; 16461767; 18794113; 21852560; 21994943; 25868388; 34169835; 34335982; 35257717; 35999654
- S910 phosphorylation: KLQPQEIsPPPTANL | function: molecular association, regulation | process: carcinogenesis, induced; cytoskeletal reorganization; cell adhesion, altered; cell adhesion, inhibited; cell growth, altered | protein binding: ITGB3 (induced); P130Cas (disrupted); talin 1 (disrupted) | note: regulates FA turnover, ECM degradation, and metastasis | PMID 17692050; 20519501; 33999101
- Y925 phosphorylation: DRSNDKVyENVTGLV | domain Focal_AT | function: protein stabilization; molecular association, regulation; intracellular localization; activity, inhibited; enzymatic activity, induced; phosphorylation | process: carcinogenesis, induced; cell motility, induced; cell adhesion, induced; signaling pathway regulation; transcription, altered; cell differentiation, altered; cell growth, induced; chromatin organization, altered; apoptosis, inhibited; cell motility, altered; cell adhesion, altered; cytoskeletal reorganization | protein binding: PXN (disrupted); GRB2 (induced) | PMID 10821872; 11839732; 12754219; 15735019; 18032789; 18437915; 21289086; 21852560; 27226554; 29954829; 32107290; 33761359; 35682554; 35982848; 7597091

Protein: PTK2 (protein tyrosine kinase 2)
Protein type: EC 2.7.10.2; KINASE; Kinase, protein; Protein kinase, TK; Protein kinase, tyrosine (non-receptor)
UniProt: Q05397
